SynGO synapse annotation of Rpl3
GO-CAM causal activity model. Organism: Rattus norvegicus.
Rationale: Supplemental table S1 contains 492 proteins of the PSD fraction identified either by 2D gel electrophoresis followed by MS/MS or by LC-MS/MS. RL3_RAT was found together with multiple other ribosomal proteins. For proteins coming from datasets derived from PSD (detergent-resistant synaptic junctions) preparations without defined selection / enrichment of the pre- or postsynaptic compartment we cannot assign these proteins to excitatory and/or inhibitory nor to the presynapse or / and postsynapse without further information.. Experimental description: "The PSD was purified from rat forebrain as described previously (Yoshimura and Yamauchi 1997)." p. 760

Annotated activities:
1. activity of Rpl3 [cell fractionation, mass spectrometry: PMID 14720225]
   occurs in: synapse (part of forebrain) [PMID 14720225]

Gene products: Rpl3